mipA
Escherichia coli K-12 MG1655, RegulonDB 14.5

Location: 1865726-1866472, reverse strand
Promoter sequences: the transcription start is the capital letter

Genes in order:
1. mipA (b1782): MltA-interacting protein

Transcription units:
- mipA, from promoter mipAp, start -34 from mipA, sequence ctttaaaaaatgaaaacgtaaaaaggttgggtttcgatgtattgacgggtaaactttgtcGcccgctaaacatttgtttaa; activated by PhoB-phosphorylated. Weak evidence.
